ModelSEED biochemistry: transport reactions without an EC number (part 20 of 32)

5116 reactions.

L-Aspartate [inside] <=> L-Aspartate [outside]
  R_TCM5, rxn31157; dG'0 0.0 +/- 1.0 kcal/mol (Group contribution); MetaCyc TRANS-RXN-373; BiGG ASPt5n, ASPtex; Rhea 66332, 66333, 66334, 66335; also called EX_asp_L_e; L-aspartate transport via diffusion; obsolete duplicate of rxn08170, rxn10906, rxn13232
ATP [inside] <=> ATP [outside]
  R_TCM11, rxn31158; MetaCyc RXN-14913; also called ABC TRANSPORTER 1; TRANS-RXNBWI-115471.ce; obsolete duplicate of rxn29318, rxn31176, rxn31193, rxn32746
ADP [inside] <=> ADP [outside]
  R_TCM12, rxn31159; also called TRANS-RXNBWI-115468.ce; obsolete duplicate of rxn29320, rxn31177, rxn32016, rxn32017
AMP [inside] <=> AMP [outside]
  R_TCM13, rxn31160; BiGG AMPtex, AMPtn; also called AMP transport via diffusion; R_TCP31; obsolete duplicate of rxn08134, rxn13227, rxn29321, rxn31194, rxn31358
H+ [inside] <=> H+ [outside]
  R_TCM21, rxn31161; dG'0 0.0 +/- 0.0 kcal/mol (Group contribution); MetaCyc RXN-12351, RXN-14452, RXN0-1565, RXN0-1682, RXN0-1684, RXN0-1701; BiGG Htex; Rhea 34979, 34980, 34981, 34982; also called EX_h_e; RXN-12351.cp; R_TCP22; R_TCX18; obsolete duplicate of rxn08730, rxn11009, rxn22797, rxn31178, rxn31202, rxn34471
alpha-D-Glucose [inside] <=> alpha-D-Glucose [outside]
  TRANS-RXNBWI-115506.cd.maizeexp.ALPHA-GLUCOSE_ALPHA-GLUCOSE, rxn31162; obsolete duplicate of rxn28570, rxn32420
CO2 [inside] <=> CO2 [outside]
  R_TCP2, rxn31163; dG'0 0.0 +/- 0.0 kcal/mol (Group contribution); MetaCyc TRANS-RXN0-545; BiGG CO2t, CO2tex, CO2tg, CO2tm, CO2tn, CO2tp; also called CO2 transport; CO2 transport (diffusion); CO2 transport out via diffusion; CO2 transport via diffusion; obsolete duplicate of rxn05467, rxn08237, rxn08238, rxn09706, rxn09775, rxn09821, rxn09860, rxn09876, rxn33396
Pyruvate [inside] <=> Pyruvate [outside]
  R_TCP3, rxn31164; dG'0 0.0 +/- 0.8 kcal/mol (Group contribution); MetaCyc TRANS-RXN0-570; BiGG PYRt, PYRtex; also called EX_pyr_e; JM_Cre_610; Pyruvate exchange, diffusion; R_TCM1; obsolete duplicate of rxn09218, rxn10929, rxn29234, rxn31155
2-Phospho-D-glycerate [inside] <=> 2-Phospho-D-glycerate [outside]
  PPT2; triose phosphate/phosphate translocator, putative, rxn31165; dG'0 0.0 +/- 0.8 kcal/mol (Group contribution); also called PPT2; triose phosphate/phosphate translocator, putative; glycerate transport
alpha-D-Glucose 6-phosphate [inside] <=> alpha-D-Glucose 6-phosphate [outside]
  CUE1 (CAB UNDEREXPRESSED 1); antiporter/ triose-phosphate transporter; GPT2 (glucose-6-phosphate/phosphate translocator 2);PPT1, rxn31166; also called CUE1 (CAB UNDEREXPRESSED 1); antiporter/ triose-phosphate transporter; GPT2 (glucose-6-phosphate/phosphate translocator 2);PPT1
Glyceraldehyde3-phosphate [inside] <=> Glyceraldehyde3-phosphate [outside]
  R_TCP7, rxn31167; dG'0 0.0 +/- 0.9 kcal/mol (Group contribution)
Glycerone-phosphate [inside] <=> Glycerone-phosphate [outside]
  R_TCP8, rxn31168; dG'0 0.0 +/- 0.9 kcal/mol (Group contribution); BiGG DHAPtm, U151; also called Transport of glycerone phosphate; dihydroxyacetone phosphate transport; obsolete duplicate of rxn09771
3-Phosphoglycerate [inside] <=> 3-Phosphoglycerate [outside]
  TPT; APE2 (ACCLIMATION OF PHOTOSYNTHESIS TO ENVIRONMENT), rxn31169; dG'0 0.0 +/- 0.8 kcal/mol (Group contribution); also called 3-Phospho-D-glycerate transport; TPT; APE2 (ACCLIMATION OF PHOTOSYNTHESIS TO ENVIRONMENT)
Phosphate [inside] <=> Phosphate [outside]
  R_TCP10, rxn31170; MetaCyc TRANS-RXN-209, TRANS-RXN0-470; BiGG PIt, PItex, YER053C; Rhea 32823, 32824, 32825, 32826; also called EX_pi_e; Inorganic phosphate exchange, diffusion; JM_Cre_594; TRANS-RXN0-470.cp; obsolete duplicate of rxn09121, rxn10838, rxn13178, rxn29213, rxn33113, rxn33118, rxn33124, rxn33125, rxn34544
Sulfate [inside] <=> Sulfate [outside]
  R_TCP13, rxn31171; BiGG SO4tex, SO4ti, SUL1, SUL2, YGR125W; Rhea 34983, 34984, 34985, 34986; also called EX_so4_e; R_TCV1; Sulfate permease 1; TRANS-RXNBWI-115353.ce; obsolete duplicate of rxn05238, rxn09261, rxn31183, rxn32972, rxn32975, rxn34545
alpha-Maltose [outside] <=> alpha-Maltose [inside]
  maltose transmembrane transporter activity, starch catabolic process, chloroplast inner membrane, rxn31172; also called maltose transmembrane transporter activity, starch catabolic processinner membrane; obsolete duplicate of rxn28571
Glycolate [inside] <=> Glycolate [outside]
  R_TCP17, rxn31173; dG'0 0.0 +/- 0.5 kcal/mol (Group contribution); BiGG GLYCLTtex; Rhea 29447, 29448, 29449, 29450; also called RXN0-5111.cp; glycolate transport via diffusion; nk; transport of glycolate (passive); obsolete duplicate of rxn08653, rxn12426, rxn28666, rxn31190, rxn34295
2-Oxoglutarate [inside] <=> 2-Oxoglutarate [outside]
  DICARBOXYLATE TRANSPORT, rxn31174; dG'0 0.0 +/- 1.1 kcal/mol (Group contribution); BiGG AKGtex, AKGtp; also called AKG transporter; AKGEquiv; EX_akg_e; TRANS-RXNBWI-115377.ce; obsolete duplicate of rxn08096, rxn10923, rxn13220, rxn30603, rxn33711
H2O [inside] <=> H2O [outside]
  R_TCP19, rxn31175; dG'0 0.0 +/- 0.0 kcal/mol (Group contribution); MetaCyc RXN-22387, TRANS-RXN-145, TRANS-RXN0-547, TRANS-RXN0-603; BiGG H2Ot, H2Ot5, H2Oter, H2Otex, H2Otm, H2Otn; Rhea 29667, 29668, 29669, 29670; also called EX_h2o_e; H2O transport; H2O transport via diffusion; H2Otransportviadiffusion; obsolete duplicate of rxn05319, rxn08686, rxn08687, rxn09643, rxn09745, rxn09812, rxn09838, rxn09874, rxn33306, rxn34181
ATP [inside] <=> ATP [outside]
  R_TCP20, rxn31176; MetaCyc RXN-14913; also called ABC TRANSPORTER 1; TRANS-RXNBWI-115471.ce; obsolete duplicate of rxn29318, rxn31158, rxn31193, rxn32746
ADP [inside] <=> ADP [outside]
  R_TCP21, rxn31177; also called TRANS-RXNBWI-115468.ce; obsolete duplicate of rxn29320, rxn31159, rxn32016, rxn32017
H+ [inside] <=> H+ [outside]
  R_TCP22, rxn31178; dG'0 0.0 +/- 0.0 kcal/mol (Group contribution); MetaCyc RXN-12351, RXN-14452, RXN0-1565, RXN0-1682, RXN0-1684, RXN0-1701; BiGG Htex; Rhea 34979, 34980, 34981, 34982; also called EX_h_e; RXN-12351.cp; R_TCM21; R_TCX18; obsolete duplicate of rxn08730, rxn11009, rxn22797, rxn31161, rxn31202, rxn34471
Glycerate [inside] <=> Glycerate [outside]
  R_TCP24, rxn31179; dG'0 0.0 +/- 0.9 kcal/mol (Group contribution); MetaCyc TRANS-RXN0-523; BiGG GLYCAtex, GLYCRt; also called D-glycerate transport via diffusion; Glyceric acid transporter; Transport of D-glycerate; obsolete duplicate of rxn08645, rxn30485, rxn31197, rxn32435
O2 [inside] <=> O2 [outside]
  R_TCP25, rxn31180; dG'0 0.0 +/- 0.0 kcal/mol (Group contribution); MetaCyc TRANS-RXN0-474; BiGG O2t, O2t5i, O2ter, O2tex, O2tm, O2tpp; also called EX_o2_e; O2 transport; O2 transport (diffusion); O2 transport in via diffusion; obsolete duplicate of rxn05468, rxn09031, rxn09032, rxn09641, rxn09734, rxn31196, rxn32715, rxn32722, rxn34182, rxn34543
PPi [inside] <=> PPi [outside]
  R_TCP26, rxn31181; BiGG PPItex; also called PPI transport; TRANS-RXNBWI-115391.ce; diphosphate transport; obsolete duplicate of rxn29733, rxn30298, rxn31156, rxn31195
Palmitate [outside] <=> Palmitate [inside]
  R_TCP31, rxn31182; BiGG FA160tp, HDCAt, HDCAtex, HDCAtexi, U209; Rhea 45256, 45257, 45258, 45259; also called Hexadecanoate (n-C16:0) transport in via uniport; Hexadecanoate transport via diffusion; Hexadecanoate transport via facilitated irreversible diffusion; Transport of fatty acids; obsolete duplicate of rxn08704, rxn09676, rxn09848
Sulfate [inside] <=> Sulfate [outside]
  R_TCV1, rxn31183; BiGG SO4tex, SO4ti, SUL1, SUL2, YGR125W; Rhea 34983, 34984, 34985, 34986; also called EX_so4_e; R_TCP13; Sulfate permease 1; TRANS-RXNBWI-115353.ce; obsolete duplicate of rxn05238, rxn09261, rxn31171, rxn32972, rxn32975, rxn34545
L-Malate [inside] <=> L-Malate [outside]
  R_TCV2, rxn31184; dG'0 0.0 +/- 0.9 kcal/mol (Group contribution); MetaCyc TRANS-RXN-224, TRANS-RXN-225, TRANS-RXN-374; BiGG MALtex; also called EX_mal_L_e; Malate transport via diffusion; R_TCX6; TRANS-RXN-224.cm; obsolete duplicate of rxn08868, rxn10967, rxn27373, rxn27374, rxn31192
Nitrate [inside] <=> Nitrate [outside]
  R_TCV3, rxn31185; BiGG NO3tex; Rhea 34923, 34924, 34925, 34926; also called EX_no3_e; TRANS-RXN4LZ-6860.ce; nitrate transport via diffusion; obsolete duplicate of rxn09005, rxn10935, rxn34079
Sucrose [inside] <=> Sucrose [outside]
  R_TCV4, rxn31186; BiGG SUCRtex; also called TRANS-RXNBWI-115454.ce; sucrose transport transport via diffusion; obsolete duplicate of rxn09275, rxn28594, rxn33423
Citrate [inside] <=> Citrate [outside]
  R_TCV5, rxn31187; BiGG CITtex; Rhea 33183, 33184, 33185, 33186; also called CitEquiv; EX_cit_e; TRANS-RXNBWI-115394.ce; citrate transport; obsolete duplicate of rxn08217, rxn10946, rxn30640, rxn31198, rxn34202
Glycine [inside] <=> Glycine [outside]
  R_TCX1, rxn31188; dG'0 0.0 +/- 0.7 kcal/mol (Group contribution); MetaCyc TRANS-RXN0-537; BiGG GLYtex, U117; Rhea 70715, 70716, 70717, 70718; also called EX_gly_e; Glycine transport via diffusion; Glycine transporter; Transport of glycine; obsolete duplicate of rxn05218, rxn08662, rxn13111
L-Serine [inside] <=> L-Serine [outside]
  R_TCX2, rxn31189; dG'0 0.0 +/- 0.9 kcal/mol (Group contribution); BiGG SERtex, U116; Rhea 35031, 35032, 35033, 35034; also called EX_ser_L_e; L-serine transport via diffusion; Transport of L-serine; obsolete duplicate of rxn09248, rxn10999, rxn13110, rxn31798
Glycolate [inside] <=> Glycolate [outside]
  R_TCX3, rxn31190; dG'0 0.0 +/- 0.5 kcal/mol (Group contribution); BiGG GLYCLTtex; Rhea 29447, 29448, 29449, 29450; also called RXN0-5111.cp; glycolate transport via diffusion; nk; transport of glycolate (passive); obsolete duplicate of rxn08653, rxn12426, rxn28666, rxn31173, rxn34295
L-Glutamate [inside] <=> L-Glutamate [outside]
  R_TCX5, rxn31191; dG'0 0.0 +/- 1.1 kcal/mol (Group contribution); MetaCyc TRANS-RXN-211, TRANS-RXN-232, TRANS-RXN-234; BiGG AGP1_1, AGP3_1, DIP5_1, GAP1_1, GLUt7m, GLUtex; Rhea 66336, 66337, 66338, 66339; also called EX_glu_L_e; General amino acid permease AGP1; Glutamate transport (uniporter); JM_Cre_612; obsolete duplicate of rxn08633, rxn10917, rxn13304, rxn29088
L-Malate [inside] <=> L-Malate [outside]
  R_TCX6, rxn31192; dG'0 0.0 +/- 0.9 kcal/mol (Group contribution); MetaCyc TRANS-RXN-224, TRANS-RXN-225, TRANS-RXN-374; BiGG MALtex; also called EX_mal_L_e; Malate transport via diffusion; R_TCV2; TRANS-RXN-224.cm; obsolete duplicate of rxn08868, rxn10967, rxn27373, rxn27374, rxn31184
ATP [inside] <=> ATP [outside]
  PEROXISOMAL ABC TRANSPORTER 1, rxn31193; MetaCyc RXN-14913; also called ABC TRANSPORTER 1; TRANS-RXNBWI-115471.ce; obsolete duplicate of rxn29318, rxn31158, rxn31176, rxn32746
AMP [inside] <=> AMP [outside]
  R_TCX9, rxn31194; BiGG AMPtex, AMPtn; also called AMP transport via diffusion; R_TCP31; obsolete duplicate of rxn08134, rxn13227, rxn29321, rxn31160, rxn31358
PPi [inside] <=> PPi [outside]
  R_TCX10, rxn31195; BiGG PPItex; also called PPI transport; TRANS-RXNBWI-115391.ce; diphosphate transport; obsolete duplicate of rxn29733, rxn30298, rxn31156, rxn31181
O2 [inside] <=> O2 [outside]
  R_TCX12, rxn31196; dG'0 0.0 +/- 0.0 kcal/mol (Group contribution); MetaCyc TRANS-RXN0-474; BiGG O2t, O2t5i, O2ter, O2tex, O2tm, O2tpp; also called EX_o2_e; O2 transport; O2 transport (diffusion); O2 transport in via diffusion; obsolete duplicate of rxn05468, rxn09031, rxn09032, rxn09641, rxn09734, rxn31180, rxn32715, rxn32722, rxn34182, rxn34543
Glycerate [outside] <=> Glycerate [inside]
  R_TCX13, rxn31197; dG'0 0.0 +/- 0.9 kcal/mol (Group contribution); MetaCyc TRANS-RXN0-523; BiGG GLYCAtex, GLYCRt; also called D-glycerate transport via diffusion; Glyceric acid transporter; Transport of D-glycerate; obsolete duplicate of rxn08645, rxn30485, rxn31179, rxn32435
Citrate [inside] <=> Citrate [outside]
  R_TCX14, rxn31198; BiGG CITtex; Rhea 33183, 33184, 33185, 33186; also called CitEquiv; EX_cit_e; R_TCV5; TRANS-RXNBWI-115394.ce; obsolete duplicate of rxn08217, rxn10946, rxn30640, rxn31187, rxn34202
Succinate [inside] <=> Succinate [outside]
  R_TCX15, rxn31199; dG'0 0.0 +/- 0.8 kcal/mol (Group contribution); BiGG SUCCtex; also called EX_succ_e; JM_Cre_731; SucEquiv; succinate transport via diffusion; obsolete duplicate of rxn09271, rxn10952, rxn31086, rxn32514, rxn34091
D-threo-Isocitric acid [inside] <=> D-threo-Isocitric acid [outside]
  R_TCX16, rxn31200; obsolete duplicate of rxn29365, rxn30706
Oxaloacetate [inside] <=> Oxaloacetate [outside]
  R_TCX17, rxn31201; dG'0 0.0 +/- 1.0 kcal/mol (Group contribution); MetaCyc RXN-13407, TRANS-RXN-226; BiGG OAAt; also called JM_Cre_602; Oxaloacetate transport; RXN-13407.cm; TRANS-RXN-226.cd; obsolete duplicate of rxn13365, rxn23651, rxn27375
H+ [inside] <=> H+ [outside]
  R_TCX18, rxn31202; dG'0 0.0 +/- 0.0 kcal/mol (Group contribution); MetaCyc RXN-12351, RXN-14452, RXN0-1565, RXN0-1682, RXN0-1684, RXN0-1701; BiGG Htex; Rhea 34979, 34980, 34981, 34982; also called EX_h_e; RXN-12351.cp; R_TCM21; R_TCP22; obsolete duplicate of rxn08730, rxn11009, rxn22797, rxn31161, rxn31178, rxn34471
CoA [inside] <=> CoA [outside]
  R_TCX19, rxn31203; BiGG COAt, COAtim, COAtn; also called CoA transporter; CoA transporter , irreversible; Coenzyme A transport; coenzyme A transport; obsolete duplicate of rxn10832, rxn13243, rxn13244, rxn32206, rxn32207, rxn32211
alpha-D-Glucose [outside] <=> D-Glucose [inside]
  nk, rxn31356; dG'0 -0.5 +/- 0.0 kcal/mol (openTECR)
Starch [inside] <=> Starch [outside]
  R_Ex9, rxn31357
AMP [inside] <=> AMP [outside]
  R_TCP31, rxn31358; BiGG AMPtex, AMPtn; also called AMP transport via diffusion; obsolete duplicate of rxn08134, rxn13227, rxn29321, rxn31160, rxn31194
Acetate [inside] <=> Acetate [outside]
  R_TCP32, rxn31359; MetaCyc TRANS-RXN-455; BiGG ACtex, ACtm, ACtp, ACtr, U122; also called Acetate transport via diffusion; EX_ac_e; RXN0-1981.cp; Transport of acetate; obsolete duplicate of rxn08063, rxn09787, rxn09866, rxn10904, rxn28609
hn [inside] <=> hn [outside]
  R_hv_total, rxn31378; obsolete duplicate of rxn31154, rxn33314
Succinyl-CoA [inside] <=> Succinyl-CoA [outside]
  R_Intracellular_Succinyl_CoA_transport_between_cytosol_and_mitochondrion, rxn31552; also called R_Intracellular_Succinyl_CoA_transport
H2CO3 [inside] <=> H2CO3 [outside]
  TRANS-RXNBWI-115401.cm.maizeexp.HCO3_HCO3, rxn31553; dG'0 0.0 +/- 0.0 kcal/mol (Group contribution); BiGG HCO3tn; Rhea 28695, 28696, 28697, 28698; also called EX_h2co3_e; H2CO3 transport; H2CO3TP; H2CO3transport; obsolete duplicate of rxn10826, rxn13310, rxn29060, rxn29238
Acetyl adenylate [inside] <=> Acetyl adenylate [outside]
  R_Intracellular_Acetyl_adenylatetransport_between_cytosol_and_mitochondrion, rxn31554; also called R_Intracellular_Acetyl_adenylatetransport
L-Alanine [inside] <=> L-Alanine [outside]
  R_Intracellular_L_Alanine_transport_between_cytosol_and_plastid, rxn31555; dG'0 0.0 +/- 0.8 kcal/mol (Group contribution); MetaCyc TRANS-RXN-399; BiGG ALAtex, ALAtmi; Rhea 70719, 70720, 70721, 70722; also called Alanine transport; EX_ala_L_e; L-alanine translocation; L-alanine transport via diffusion; obsolete duplicate of rxn08104, rxn10921, rxn13221, rxn29212, rxn33671
ribose-5-phosphate [inside] <=> ribose-5-phosphate [outside]
  R_Intracellular_D_Ribose_5_phosphatetransport_between_cytosol_and_plastid, rxn31556; BiGG R5Ptex; also called R_Intracellular_D_Ribose_5_phosphatetransport; Ribose 5-phosphate transport via diffusion; obsolete duplicate of rxn09223, rxn33218
Carbamoylphosphate [inside] <=> Carbamoylphosphate [outside]
  R_Intracellular_Carbamoyl_phosphate_transport_between_cytosol_and_plastid, rxn31557; BiGG CBPtn; also called R_Intracellular_Carbamoyl_phosphate_transport; carbamoyl phosphate transport via diffusion; obsolete duplicate of rxn09823, rxn34148
1,3-Bisphospho-D-glycerate [inside] <=> 1,3-Bisphospho-D-glycerate [outside]
  R_Intracellular_3_Phospho_D_glyceroyl_phosphate__transport_between_cytosol_and_plastid, rxn31558; dG'0 0.0 +/- 1.0 kcal/mol (Group contribution); also called R_Intracellular_3_Phospho_D_glyceroyl_phosphate_transport
D-Erythrose4-phosphate [inside] <=> D-Erythrose4-phosphate [outside]
  R_Intracellular_D_Erythrose_4_phosphate__transport_between_cytosol_and_plastid, rxn31559; dG'0 0.0 +/- 1.3 kcal/mol (Group contribution); BiGG E4Ptm; also called D-erythrose 4-phosphate transport via diffusion; R_Intracellular_D_Erythrose_4_phosphate_transport; obsolete duplicate of rxn09765
2-Phosphoglycolate [inside] <=> 2-Phosphoglycolate [outside]
  R_Intracellular_2_Phosphoglycolate_transport_between_cytosol_and_plastid, rxn31560; dG'0 0.0 +/- 0.6 kcal/mol (Group contribution); also called 2-Phosphoglycolate transport via passive diffusion; R_Intracellular_2_Phosphoglycolate_transport
D-Ribulose 1,5-bisphosphate [inside] <=> D-Ribulose 1,5-bisphosphate [outside]
  R_cpTrasport_C01182, rxn31561
beta-D-Fructose 1,6-bisphosphate [inside] <=> beta-D-Fructose 1,6-bisphosphate [outside]
  R_Intracellular_beta_D_Fructose_1_6_bisphosphate_transport_between_cytosol_and_plastid, rxn31562; also called R_Intracellular_beta_D_Fructose_1_6_bisphosphate_transport
FAD [inside] <=> FAD [outside]
  TRANS-RXNBWI-3.cx, rxn31563; MetaCyc TRANS-RXN-272; also called TRANS-RXNAVI-26848.ce; obsolete duplicate of rxn29783, rxn32878, rxn32880, rxn32882
Acetyl-CoA [inside] <=> Acetyl-CoA [outside]
  R_Intracellular_Acetyl_CoA_transport_between_cytosol_and_peroxisome, rxn31564; BiGG ACCOAtn; also called R_Intracellular_Acetyl_CoA_transport; accoa transport; acetyl-CoA transport; obsolete duplicate of rxn13213, rxn34186, rxn34187, rxn34188
H2O2 [inside] <=> H2O2 [outside]
  R_Intracellular_H2O2_transport_between_cytosol_and_peroxisome, rxn31565; dG'0 0.0 +/- 0.0 kcal/mol (Group contribution); MetaCyc TRANS-RXN-284, TRANS-RXN0-572; BiGG H2O2tex, H2O2tn; also called R_Intracellular_H2O2_transport; diffusion of hydrogen peroxide across the inner membrane; diffusion of hydrogen peroxide across the outer membrane; hydrogen peroxide transport; obsolete duplicate of rxn08685, rxn13308, rxn34504
Palmitoyl-CoA [inside] <=> Palmitoyl-CoA [outside]
  R_Intracellular_Palmitoyl_CoA__transport_between_cytosol_and_peroxisome, rxn31566; also called R_Intracellular_Palmitoyl_CoA_transport; palmitoyl-CoA transport
Acetoacetyl-CoA [inside] <=> Acetoacetyl-CoA [outside]
  R_Intracellular_Acetoacetyl_CoA_transport_between_cytosol_and_peroxisome, rxn31567; also called R_Intracellular_Acetoacetyl_CoA_transport
cis-Aconitate [inside] <=> cis-Aconitate [outside]
  R_Intracellular_Cis_Aconitate_transport_between_cytosol_and_peroxisome, rxn31568; MetaCyc TRANS-RXN-375; also called R_Intracellular_Cis_Aconitate_transport; cis-aconitate transport, external; obsolete duplicate of rxn12788, rxn30639
(S)-3-Hydroxybutyryl-CoA [inside] <=> (S)-3-Hydroxybutyryl-CoA [outside]
  R_Intracellular__S__3_Hydroxybutanoyl_CoA__transport_between_cytosol_and_peroxisome, rxn31569; also called R_Intracellular_S__3_Hydroxybutanoyl_CoA__transport
FADH2 [inside] <=> FADH2 [outside]
  R_Intracellular_FADH2_transport_between_cytosol_and_peroxisome, rxn31570; also called R_Intracellular_FADH2_transport
Myristoyl-CoA [inside] <=> Myristoyl-CoA [outside]
  R_Intracellular_Tetradecanoyl_CoA_transport_between_cytosol_and_peroxisome, rxn31571; also called R_Intracellular_Tetradecanoyl_CoA_transport
(2E)-Dodecenoyl-CoA [inside] <=> (2E)-Dodecenoyl-CoA [outside]
  R_Intracellular_2_trans_Dodecenoyl_CoA__transport_between_cytosol_and_peroxisome, rxn31572; also called R_Intracellular_2_trans_Dodecenoyl_CoA_transport
(S)-3-Hydroxyhexadecanoyl-CoA [inside] <=> (S)-3-Hydroxyhexadecanoyl-CoA [outside]
  R_Intracellular__S__3_Hydroxyhexadecanoyl_CoA__transport_between_cytosol_and_peroxisome, rxn31573; also called R_Intracellular_S__3_Hydroxyhexadecanoyl_CoA__transport
3-Oxopalmitoyl-CoA [inside] <=> 3-Oxopalmitoyl-CoA [outside]
  R_Intracellular_3_Oxopalmitoyl_CoA__transport_between_cytosol_and_peroxisome, rxn31574; also called R_Intracellular_3_Oxopalmitoyl_CoA_transport
(S)-3-Hydroxytetradecanoyl-CoA [inside] <=> (S)-3-Hydroxytetradecanoyl-CoA [outside]
  R_Intracellular__S__3_Hydroxytetradecanoyl_CoA__transport_between_cytosol_and_peroxisome, rxn31575; also called R_Intracellular_S__3_Hydroxytetradecanoyl_CoA__transport
(S)-3-Hydroxydodecanoyl-CoA [inside] <=> (S)-3-Hydroxydodecanoyl-CoA [outside]
  R_Intracellular__S__3_Hydroxydodecanoyl_CoA__transport_between_cytosol_and_peroxisome, rxn31576; also called R_Intracellular_S__3_Hydroxydodecanoyl_CoA__transport
(S)-Hydroxydecanoyl-CoA [inside] <=> (S)-Hydroxydecanoyl-CoA [outside]
  R_Intracellular__S__Hydroxydecanoyl_CoA__transport_between_cytosol_and_peroxisome, rxn31577; also called R_Intracellular_S__Hydroxydecanoyl_CoA__transport
(S)-Hydroxyoctanoyl-CoA [inside] <=> (S)-Hydroxyoctanoyl-CoA [outside]
  R_Intracellular__S__Hydroxyoctanoyl_CoA__transport_between_cytosol_and_peroxisome, rxn31578; also called R_Intracellular_S__Hydroxyoctanoyl_CoA__transport
(S)-Hydroxyhexanoyl-CoA [inside] <=> (S)-Hydroxyhexanoyl-CoA [outside]
  R_Intracellular__S__Hydroxyhexanoyl_CoA_transport_between_cytosol_and_peroxisome, rxn31579; also called R_Intracellular_S__Hydroxyhexanoyl_CoA_transport
(2E)-Hexenoyl-CoA [inside] <=> (2E)-Hexenoyl-CoA [outside]
  R_Intracellular_trans_Hex_2_enoyl_CoA_transport_between_cytosol_and_peroxisome, rxn31580; also called R_Intracellular_trans_Hex_2_enoyl_CoA_transport
(2E)-Tetradecenoyl-CoA [inside] <=> (2E)-Tetradecenoyl-CoA [outside]
  R_Intracellular_trans_Tetradec_2_enoyl_CoA_transport_between_cytosol_and_peroxisome, rxn31581; also called R_Intracellular_trans_Tetradec_2_enoyl_CoA_transport
(2E)-Decenoyl-CoA [inside] <=> (2E)-Decenoyl-CoA [outside]
  R_Intracellular_trans_Dec_2_enoyl_CoA_transport_between_cytosol_and_peroxisome, rxn31582; also called R_Intracellular_trans_Dec_2_enoyl_CoA_transport
(2E)-Octenoyl-CoA [inside] <=> (2E)-Octenoyl-CoA [outside]
  R_Intracellular_trans_Oct_2_enoyl_CoA_transport_between_cytosol_and_peroxisome, rxn31583; also called R_Intracellular_trans_Oct_2_enoyl_CoA_transport
2 NADPH [inside] + O2 [inside] + 14 H+ [outside] => 2 H2O [inside] + 2 NADP [inside] + 12 H+ [inside]
  R_Light_rxn_1, rxn31584
3 ADP [inside] + 3 Phosphate [inside] + 14 H+ [outside] <=> 3 H2O [inside] + 3 ATP [inside] + 11 H+ [inside]
  R_Light_rxn_2, rxn31585; dG'0 21.2 +/- 1.5 kcal/mol (dGPredictor)
Butyryl-CoA [inside] <=> Butyryl-CoA [outside]
  R_Intracellular_Butanoyl_CoA_transport_between_cytosol_and_peroxisome, rxn31602; also called R_Intracellular_Butanoyl_CoA_transport
Lauroyl-CoA [inside] <=> Lauroyl-CoA [outside]
  R_Intracellular_Lauroyl_CoA_transport_between_cytosol_and_peroxisome, rxn31603; also called R_Intracellular_Lauroyl_CoA_transport
Octanoyl-CoA [inside] <=> Octanoyl-CoA [outside]
  R_Intracellular_Octanoyl_CoA_transport_between_cytosol_and_peroxisome, rxn31604; also called R_Intracellular_Octanoyl_CoA_transport
Hexanoyl-CoA [inside] <=> Hexanoyl-CoA [outside]
  R_IntracellularHexanoyl_CoA_transport_between_cytosol_and_peroxisome, rxn31605; also called R_IntracellularHexanoyl_CoA_transport
Decanoyl-CoA [inside] <=> Decanoyl-CoA [outside]
  R_Intracellular_Decanoyl_CoA_transport_between_cytosol_and_peroxisome, rxn31606; also called R_Intracellular_Decanoyl_CoA_transport
Starch [inside] <=> C00369_biomass [outside]
  Bc4, rxn31640; not balanced as written (CPDFORMERROR)
Ferrocytochrome b5 [inside] <=> Ferrocytochrome b5 [outside]
  -, rxn31752
Ferrocytochrome b5 [inside] <=> Ferrocytochrome b5 [outside]
  -, rxn31754; obsolete duplicate of rxn31752, rxn31756
Ferrocytochrome b5 [inside] <=> Ferrocytochrome b5 [outside]
  -, rxn31756; obsolete duplicate of rxn31752, rxn31754
Methanamine [inside] <=> Methanamine [outside]
  -, rxn31759
3-(2-propenoic acid)-4,6-hydroxy cyclohexa-2,5-dienone [inside] <=> 3-(2-propenoic acid)-4,6-hydroxy cyclohexa-2,5-dienone [outside]
  -, rxn31764
Vitamin E [inside] <=> Vitamin E [outside]
  -, rxn31770
Caffeate [inside] <=> Caffeate [outside]
  -, rxn31780; also called DHCINM transport via diffusion; transport of caffeate (passive); obsolete duplicate of rxn12396, rxn12785
2-Aceto-2-hydroxybutanoate [inside] <=> 2-Aceto-2-hydroxybutanoate [outside]
  -, rxn31788; dG'0 0.0 +/- 1.3 kcal/mol (Group contribution)
Carbamate [inside] <=> Carbamate [outside]
  -, rxn31793
4-hydroxyproline [inside] <=> 4-hydroxyproline [outside]
  -, rxn31794
4-hydroxyproline [inside] <=> 4-hydroxyproline [outside]
  -, rxn31795; obsolete duplicate of rxn31794, rxn31915
L-Serine [inside] <=> L-Serine [outside]
  -, rxn31798; dG'0 0.0 +/- 0.9 kcal/mol (Group contribution); BiGG SERtex, U116; Rhea 35031, 35032, 35033, 35034; also called EX_ser_L_e; L-serine transport via diffusion; R_TCX2; Transport of L-serine; obsolete duplicate of rxn09248, rxn10999, rxn13110, rxn31189
OPC4-CoA [inside] <=> OPC4-CoA [outside]
  -, rxn31804
L-Glutamyl-tRNA-Glu [inside] <=> L-Glutamyl-tRNA-Glu [outside]
  -, rxn31805
L-Glutamyl-tRNA-Glu [inside] <=> L-Glutamyl-tRNA-Glu [outside]
  -, rxn31806; obsolete duplicate of rxn31805
5-Methylthioadenosine [inside] <=> 5-Methylthioadenosine [outside]
  -, rxn31810; also called 5-Methylthioadenosine transport via diffusion; obsolete duplicate of rxn13799, rxn34351
Cystathionine [inside] <=> Cystathionine [outside]
  -, rxn31817; BiGG CYSTtp; also called cystathione transport; obsolete duplicate of rxn10398, rxn31820
L-Galactono-1,4-lactone [inside] <=> L-Galactono-1,4-lactone [outside]
  -, rxn31818
IAA-Ala [inside] <=> IAA-Ala [outside]
  -, rxn31819
Cystathionine [inside] <=> Cystathionine [outside]
  -, rxn31820; BiGG CYSTtp; also called cystathione transport; obsolete duplicate of rxn10398, rxn31817
IAA-Ala [inside] <=> IAA-Ala [outside]
  -, rxn31821; obsolete duplicate of rxn31819
UDPgalacturonate [inside] <=> UDPgalacturonate [outside]
  -, rxn31827; obsolete duplicate of rxn29908, rxn31831
10-Formyltetrahydrofolate [inside] <=> 10-Formyltetrahydrofolate [outside]
  -, rxn31828; also called 10-Formyltetrahydrofolate transport via diffusion
Prostaglandin H2 [inside] <=> Prostaglandin H2 [outside]
  -, rxn31829
Dinoprostone [inside] <=> Dinoprostone [outside]
  -, rxn31830; Rhea 50984, 50985, 50986, 50987
UDPgalacturonate [inside] <=> UDPgalacturonate [outside]
  TRANS-RXNBWI-115630.cg.maizeexp.UDP-D-GALACTURONATE_UDP-D-GALACTURONATE, rxn31831; obsolete duplicate of rxn29908, rxn31827
Prostaglandin D2 [inside] <=> Prostaglandin D2 [outside]
  -, rxn31832; Rhea 50976, 50977, 50978, 50979
Prostaglandin D2 [inside] <=> Prostaglandin D2 [outside]
  -, rxn31833; Rhea 50976, 50977, 50978, 50979; obsolete duplicate of rxn31832
Naphthyl-2-methyl-succinyl-CoA [inside] <=> Naphthyl-2-methyl-succinyl-CoA [outside]
  -, rxn31843
Isochorismate [inside] <=> Isochorismate [outside]
  -, rxn31844; also called TRANS-RXNBWI-115429.ce; TRANS-RXNBWI-115429.cm; obsolete duplicate of rxn29879, rxn38731
(S)-Coclaurine [inside] <=> (S)-Coclaurine [outside]
  -, rxn31845
L-Tryptophan [inside] <=> L-Tryptophan [outside]
  -, rxn31848; MetaCyc RXN66-449; BiGG TRPtex; also called EX_trp_L_e; JM_Cre_637; L-tryptophan transport via diffusion; RXN66-449.ce; obsolete duplicate of rxn05222, rxn09327, rxn34118
2,3-Dihydroxy-isovalerate [inside] <=> 2,3-Dihydroxy-isovalerate [outside]
  -, rxn31849
2,3-Dihydroxy-isovalerate [inside] <=> 2,3-Dihydroxy-isovalerate [outside]
  -, rxn31850; obsolete duplicate of rxn31849
N-Succinyl-L-glutamate 5-semialdehyde [inside] <=> N-Succinyl-L-glutamate 5-semialdehyde [outside]
  -, rxn31852
N-Succinyl-L-glutamate 5-semialdehyde [inside] <=> N-Succinyl-L-glutamate 5-semialdehyde [outside]
  -, rxn31856; obsolete duplicate of rxn31852
Quinate [inside] <=> Quinate [outside]
  -, rxn31859; Rhea 35195, 35196, 35197, 35198; also called Quinate transport via diffusion; transport of quinate (passive); obsolete duplicate of rxn12452, rxn31862, rxn31865
Quinate [inside] <=> Quinate [outside]
  -, rxn31862; Rhea 35195, 35196, 35197, 35198; also called Quinate transport via diffusion; transport of quinate (passive); obsolete duplicate of rxn12452, rxn31859, rxn31865
Quinate [inside] <=> Quinate [outside]
  -, rxn31865; Rhea 35195, 35196, 35197, 35198; also called Quinate transport via diffusion; transport of quinate (passive); obsolete duplicate of rxn12452, rxn31859, rxn31862
CDPethanolamine [inside] <=> CDPethanolamine [outside]
  -, rxn31874
CDPethanolamine [inside] <=> CDPethanolamine [outside]
  -, rxn31876; obsolete duplicate of rxn31874
Sphinganine [inside] <=> Sphinganine [outside]
  -, rxn31884
Succinylbenzoyl-CoA [inside] <=> Succinylbenzoyl-CoA [outside]
  -, rxn31897
2-hydroxybenzoyl-CoA [inside] <=> 2-hydroxybenzoyl-CoA [outside]
  -, rxn31898
2-hydroxybenzoyl-CoA [inside] <=> 2-hydroxybenzoyl-CoA [outside]
  -, rxn31900; obsolete duplicate of rxn31898
4-Coumaroylshikimate [inside] <=> 4-Coumaroylshikimate [outside]
  -, rxn31903
6-Deoxotyphasterol [inside] <=> 6-Deoxotyphasterol [outside]
  -, rxn31908
1-18:1-2-16:0-digalactosyldiacylglycerol [inside] <=> 1-18:1-2-16:0-digalactosyldiacylglycerol [outside]
  -, rxn31909
6-Deoxotyphasterol [inside] <=> 6-Deoxotyphasterol [outside]
  -, rxn31911; obsolete duplicate of rxn31908
1-18:1-2-16:0-digalactosyldiacylglycerol [inside] <=> 1-18:1-2-16:0-digalactosyldiacylglycerol [outside]
  -, rxn31913; obsolete duplicate of rxn31909
4-hydroxyproline [inside] <=> 4-hydroxyproline [outside]
  -, rxn31915; obsolete duplicate of rxn31794, rxn31795
(2E)-Hexadecenoyl-CoA [inside] <=> (2E)-Hexadecenoyl-CoA [outside]
  -, rxn31916
(2E)-Hexadecenoyl-CoA [inside] <=> (2E)-Hexadecenoyl-CoA [outside]
  -, rxn31918; obsolete duplicate of rxn31916, rxn31926
(2E)-Hexadecenoyl-CoA [inside] <=> (2E)-Hexadecenoyl-CoA [outside]
  -, rxn31926; obsolete duplicate of rxn31916, rxn31918
Thiamine phosphate [inside] <=> Thiamine phosphate [outside]
  -, rxn31927
Homogentisate [inside] <=> Homogentisate [outside]
  -, rxn31930
Sulfite [inside] <=> Sulfite [outside]
  -, rxn31935; BiGG SO3tex, SO3ti; also called sulfite transport (efflux); sulfite transport via diffusion; transport of so3-2 (passive); obsolete duplicate of rxn09260, rxn12453, rxn34077
L-3-Cyanoalanine [inside] <=> L-3-Cyanoalanine [outside]
  -, rxn31937
N-Acetylputrescine [inside] <=> N-Acetylputrescine [outside]
  -, rxn31941
OPC4-trans-2-enoyl-CoA [inside] <=> OPC4-trans-2-enoyl-CoA [outside]
  -, rxn31943
OPC4-trans-2-enoyl-CoA [inside] <=> OPC4-trans-2-enoyl-CoA [outside]
  -, rxn31948; obsolete duplicate of rxn31943
FMN [inside] <=> FMN [outside]
  -, rxn31949; MetaCyc TRANS-RXN0-595; also called FMN transport
FMN [inside] <=> FMN [outside]
  -, rxn31953; MetaCyc TRANS-RXN0-595; also called FMN transport; obsolete duplicate of rxn31949, rxn38804
(2E)-Decenoyl-CoA [inside] <=> (2E)-Decenoyl-CoA [outside]
  -, rxn31956; also called R_Intracellular_trans_Dec_2_enoyl_CoA_transport; obsolete duplicate of rxn31582, rxn31958
GSH [inside] <=> GSH [outside]
  -, rxn31957; BiGG GTHRDt2, GTHRDtex; also called TRANS-RXNBWI-115404.ce; glutathione transport; glutathione transport via diffusion; obsolete duplicate of rxn08677, rxn10829, rxn31963
(2E)-Decenoyl-CoA [inside] <=> (2E)-Decenoyl-CoA [outside]
  -, rxn31958; also called R_Intracellular_trans_Dec_2_enoyl_CoA_transport; obsolete duplicate of rxn31582, rxn31956
Decanoyl-CoA [inside] <=> Decanoyl-CoA [outside]
  -, rxn31959; also called R_Intracellular_Decanoyl_CoA_transport; obsolete duplicate of rxn31606
GSH [inside] <=> GSH [outside]
  -, rxn31963; BiGG GTHRDt2, GTHRDtex; also called TRANS-RXNBWI-115404.ce; glutathione transport; glutathione transport via diffusion; obsolete duplicate of rxn08677, rxn10829, rxn31957
OPC6-CoA [inside] <=> OPC6-CoA [outside]
  -, rxn31967
Reduced electron-transferring flavoprotein [inside] <=> Reduced electron-transferring flavoprotein [outside]
  -, rxn31969
L-Histidine [inside] <=> L-Histidine [outside]
  -, rxn31972; BiGG HIStex; also called EX_his_L_e; L-histidine transport via diffusion; obsolete duplicate of rxn08721, rxn10932, rxn31976
L-Histidine [inside] <=> L-Histidine [outside]
  -, rxn31976; BiGG HIStex; also called EX_his_L_e; L-histidine transport via diffusion; obsolete duplicate of rxn08721, rxn10932, rxn31972
OPC6-CoA [inside] <=> OPC6-CoA [outside]
  -, rxn31979; obsolete duplicate of rxn31967
Imidazolone acetate [inside] <=> Imidazolone acetate [outside]
  -, rxn31989
Mevalonic acid [inside] <=> Mevalonic acid [outside]
  -, rxn31992; BiGG U141; also called Transport of (R)-mevalonate; obsolete duplicate of rxn13122
beta-Carotene [inside] <=> beta-Carotene [outside]
  -, rxn31999
Reduced rubredoxin [inside] <=> Reduced rubredoxin [outside]
  -, rxn32000
Fe+3 [inside] <=> Fe+3 [outside]
  -, rxn32007; BiGG FE3tex; Rhea 34971, 34972, 34973, 34974; also called EX_fe3_e; FE3t4; TRANS-RXNBWI-115528.cd; TRANS-RXNBWI-115528.ce; obsolete duplicate of rxn05292, rxn08492, rxn32009, rxn38754
Fe+3 [inside] <=> Fe+3 [outside]
  -, rxn32009; BiGG FE3tex; Rhea 34971, 34972, 34973, 34974; also called EX_fe3_e; FE3t4; TRANS-RXNBWI-115528.cd; TRANS-RXNBWI-115528.ce; obsolete duplicate of rxn05292, rxn08492, rxn32007, rxn38754
PRPP [inside] <=> PRPP [outside]
  -, rxn32011; BiGG PRPPtm, U145; also called PRPP reversible transport; Transport of 5-phospho-alpha-D-ribose 1-diphosphate; obsolete duplicate of rxn09719, rxn32012